# second ferric pyoverdine receptor FpvB (fpvB, PA4168)

Organism: Pseudomonas aeruginosa PAO1
Location: Outer Membrane
General function: transport, siderophore transport
Specific function: receptor activity, transporter activity, iron ion binding, siderophore transmembrane transporter activity

## Gene Ontology
Component: membrane; outer membrane
Function: receptor activity; transporter activity; iron ion binding; siderophore transmembrane transporter activity
Process: transport; siderophore transport